Pathway figure: Schematic of the MPTP/MPP+metabolic pathway and neurotoxicity
Paper: Toxin Models of Mitochondrial Dysfunction in Parkinson's Disease. Terina N. Martinez, et al. Antioxid Redox Signal. 2012 May 1;16(9):920-934. PMC3292753, F3

Caption: Schematic of the MPTP/MPP+metabolic pathway and neurotoxicity. Following systemic administration, MPTP readily crosses the blood-brain barrier (BBB). Within the brain, MPTP is metabolized into the toxic MPP+ species by the enzymatic action of monoamine oxidase-b (MAO-B) within glia cells. The MPP+ is then released into the extracellular space where it is selectively taken up into dopamine neurons by the dopamine transporter (DAT). Once inside the DAergic neurons, the MPP+ is taken up by and concentrated within mitochondria, where it binds and inhibits mitochondrial complex I (C I), inducing general mitochondrial dysfunction and generating oxidative stress, culminating in cell death.
